Relations of Homo sapiens COL5A2 in Comparative Toxicogenomics Database, through Pathway Commons
Gene-to-gene relations here were derived automatically, often by joining two papers through a shared chemical. They need not mean that one gene acts on the other.

COL5A2 has its expression controlled by NOG [PMID 27188386]; PPARA [PMID 19710929]; TGFB1 [PMID 30165855].
COL5A2 has its state changed by AQP7 [PMID 11972053, 32406909]; AQP9 [PMID 11972053, 19341753, 32406909]; AS3MT [PMID 28537708, 32406909]; CTSL [PMID 23968587, 32406909]; GSTO1 [PMID 16930657, 32406909]; PNP [PMID 12928150, 19248796, 32406909]; SLCO1B1 [PMID 16479312, 32406909].
COL5A2 is affected by 17alpha-ethynylestradiol [PMID 18936297, 23129252]; 17beta-estradiol [PMID 19484750, 19619570, 22574217, 30165855]; 2,3,7,8-tetrachlorodibenzodioxine [PMID 15034205, 19619570, 20959002, 21570461, 22298810, 26377647 and 2 more]; 3-Nitrobenzanthrone [PMID 34036453]; 3-chloropropane-1,2-diol [PMID 35690182]; 5-aza-2'-deoxycytidine [PMID 21095227]; Aflatoxin B2 alpha [PMID 30157460]; Arsenic [PMID 32525701]; Copper [PMID 20971185]; Cuprizon [PMID 34122009]; Lasiocarpine [PMID 32234424, 35690182]; N-Nitrosopyrrolidine [PMID 32234424, 35690182]; O-methyleugenol [PMID 32234424, 35690182]; acrolein [PMID 32699268]; aflatoxin B1 [PMID 20106945, 21632981, 21641981, 27153756, 30157460, 32234424 and 1 more]; all-trans-retinoic acid [PMID 21934132]; alpha-pinene [PMID 32699268]; arsenite(3-) [PMID 32406909]; benzatropine [PMID 34122009]; benzo[a]pyrene [PMID 15034205, 20106945, 20713471, 27901495, 30157460, 32234424 and 1 more]; bisphenol A [PMID 31601247, 34186270]; bisphenol F [PMID 31601247]; cadmium atom [PMID 35301059, 36200916]; cannabidiol [PMID 34122009]; chromium atom [PMID 21437242].
COL5A2 is affected by clothianidin [PMID 35690182]; clozapine [PMID 34122009]; cobalt dichloride [PMID 19320972, 19376846]; copper(II) oxide [PMID 22077320]; cyclosporin A [PMID 27989131, 34681664]; cytarabine [PMID 21198554]; dexamethasone [PMID 20032058, 25047013]; dicrotophos [PMID 28302478]; dorsomorphin [PMID 27188386]; ethanol [PMID 30319688, 35690182]; formaldehyde [PMID 23649840]; fulvestrant [PMID 31601247]; hydroquinone [PMID 31256213]; isotretinoin [PMID 20436886]; menadione [PMID 20044591]; methapyrilene [PMID 35690182]; methylmercury chloride [PMID 28001369]; nickel sulfate [PMID 22714537]; ozone [PMID 32699268]; panobinostat [PMID 26272509]; paracetamol [PMID 21420995]; paraquat [PMID 34681664]; perfluorooctanoic acid [PMID 35690182]; phenylmercury acetate [PMID 26272509, 27188386]; pirinixic acid [PMID 19710929].
COL5A2 is affected by potassium chromate [PMID 22714537]; potassium dichromate [PMID 23718831]; progesterone [PMID 18070364]; rotenone [PMID 28374803, 29955902]; sodium arsenite [PMID 22714537, 25879800, 31170414, 34032870, 37682722]; sunitinib [PMID 31533062]; tert-butyl hydroperoxide [PMID 15336504]; testosterone enanthate [PMID 17440010]; trichostatin A [PMID 24935251, 26272509, 27188386]; triclosan [PMID 34681664]; urethane [PMID 28818685]; valproic acid [PMID 23179753, 24383497, 24935251, 26272509, 27188386, 28001369 and 1 more]; volatile organic compound [PMID 32699268].
COL5A2 is in a complex with G3BP1.